MetJ regulon
Proteus mirabilis HI4320, RegPrecise 3

Biological process: Methionine metabolism; Methionine biosynthesis
Effector: S-adenosylmethionine
Regulator family: MetJ
Regulator locus tag: PMI3222
Regulog: MetJ - Enterobacteriales
Regulator type: Transcription factor
Regulation mode: repressor
Size: 13 genes in 10 operons
Method: comparative genomics reconstruction; positions are relative to the first gene's start codon

Regulated operons:
- metQ2. Site: AAACGTCT-(0)-AGATGTCT at -135 (score 7.4). Genes: metQ2 (PMI3020): Methionine ABC transporter substrate-binding protein.
- metJ. Site: ATACATCT-(0)-AGACATCT at -215 (score 6.2). Genes: metJ (PMI3222): S-adenosylmethionine-responsive transcriptional repressor MetJ.
- metE. Site: AAACATCT-(0)-AGACGGCT at -35 (score 6.6). Genes: metE (PMI3529): 5-methyltetrahydropteroyltriglutamate--homocysteine methyltransferase (EC 2.1.1.14).
- metA. Site: AGATGTCT-(0)-AGATGTTT at -33 (score 7.3). Genes: metA (PMI2765): Homoserine O-succinyltransferase (EC 2.3.1.46).
- metN-metI-metQ. Site: GGACGTCT-(0)-AGACGCCT at -82 (score 6.7). Genes: metN (PMI2259): Methionine ABC transporter ATP-binding protein; metI (PMI2260): Methionine ABC transporter permease protein; metQ (PMI2261): Methionine ABC transporter substrate-binding protein.
- metR. Site: AGCCGTCT-(0)-AGATGTTT at -88 (score 6.7). Genes: metR (PMI3528): Homocysteine-responsive transcriptional regulator of methionine metabolism, LysR family.
- metB-metL. Site: AGATGTCT-(0)-AGATGTAT at -86 (score 7.3). Genes: metB (PMI3223): Cystathionine gamma-synthase (EC 2.5.1.48); metL (PMI3224): Aspartokinase (EC 2.7.2.4) / Homoserine dehydrogenase (EC 1.1.1.3).
- metF. Site: AGACGTCT-(0)-AAATGGTT at -92 (score 6.6). Genes: metF (PMI2932): 5,10-methylenetetrahydrofolate reductase (EC 1.5.1.20).
- btuB. Site: AGATGTCC-(0)-AGTATTCT at -321 (score 4.9). Genes: btuB (PMI3246): TonB-dependent outer membrane transporter for vitamin B12.
- metK. Site: GGACGTCT-(0)-AGATGTTA at -60 (score 6.1). Genes: metK (PMI2095): S-adenosylmethionine synthetase (EC 2.5.1.6).
